Organism: Picea glauca (White spruce) (Pinus glauca)

Member: Alpha-humulene synthase, gene TPS-Hum, UniProt F2XF97, EC 4.2.3.104
  (2E,6E)-farnesyl diphosphate = alpha-humulene + diphosphate [RHEA:31895] PMID:21385377
  Cofactors: Mg(2+), Mn(2+)
  Evidence for the pathway: experimental (PMID:21385377)

Pathway: Sesquiterpene biosynthesis in Picea glauca (White spruce) (Pinus glauca).
